Avermectin B2a biosynthesis (PW252853)

Organism: Streptomyces avermitilis
Category: Metabolic

Summary:
Avermectin B2a biosynthesis involves several enzymatic reactions that convert simple precursors into a potent anthelmintic compound crucial for both bacterial metabolism and human medicine. The pathway starts with type I polyketide synthase (PKS) AVES 1, which elongates the carbon chain from 2-methylbutyryl-CoA, malonyl-CoA, and methylmalonyl-CoA to produce 6,8a-seco-6,8a-deoxy-5-oxoavermectin "2a" aglycone. This intermediate is then hydroxylated by cytochrome P450 hydroxylase to form 5-oxoavermectin "2a" aglycone, which is further reduced by C-5 ketoreductase to yield avermectin B2a aglycone. The addition of sugar moieties by glycosyltransferase enzymes, specifically dTDP-L-oleandrose transferase, completes the biosynthesis, resulting in avermectin B2a. This pathway is vital for as it provides a mechanism for producing bioactive compounds that can inhibit competing microorganisms. Additionally, avermectin B2a can be used in treating parasitic infections.

Proteins:
Cytochrome P450; Ketoreductase

Genes in the diagram:
aveA1, aveE, aveF

Compounds and other labels in the diagram:
2-Methylbutyryl-CoA; Carbon dioxide; Coenzyme A; Hydrogen Ion; Malonyl-CoA; Methylmalonyl-CoA; NADP; NADPH; Oxygen; Water

References:
PMID 26002902